Organism: Saccharomyces cerevisiae S288C
Source: Gene Ontology annotations (SGD)

Targets (1):
- MFA1 (S000002869), mating pheromone a: target of metalloendopeptidase activity, direct assay, PMID 11581258

Protein: STE24
Regulator gene: S000003878, zinc metalloprotease
